EC 2.5.1.33: trans-pentaprenyltranstransferase (BRENDA)
Class: Transferases > Transferring alkyl or aryl groups, other than methyl groups > Transferring alkyl or aryl groups, other than methyl groups (only sub-subclass identified to date)
transferred to EC 2.5.1.82 and EC 2.5.1.83